RHEA:43592: all-trans-zeaxanthin + O2 = (3R)-3-hydroxy-8'-apo-beta-carotenal + 3beta-hydroxy-beta-cyclocitral

Left side:
- all-trans-zeaxanthin [zeaxanthin]: CHEBI:27547; formula C40H56O2, charge 0; SMILES CC1=C(/C=C/C(C)=C/C=C/C(C)=C/C=C/C=C(C)/C=C/C=C(C)/C=C/C2=C(C)C[C@@H](O)CC2(C)C)C(C)(C)C[C@H](O)C1
- O2 [dioxygen]: CHEBI:15379; formula O2, charge 0; SMILES O=O
Right side:
- (3R)-3-hydroxy-8'-apo-beta-carotenal [(3R)-3-hydroxy-8'-apo-β-carotenal]: CHEBI:53159; formula C30H40O2, charge 0; SMILES CC1=C(/C=C/C(C)=C/C=C/C(C)=C/C=C/C=C(C)/C=C/C=C(\C)C=O)C(C)(C)C[C@H](O)C1
- 3beta-hydroxy-beta-cyclocitral [hydroxy-β-cyclocitral]: CHEBI:53167; formula C10H16O2, charge 0; SMILES CC1=C(C=O)C(C)(C)C[C@H](O)C1
Reaction SMILES (left to right): CC1=C(/C=C/C(C)=C/C=C/C(C)=C/C=C/C=C(C)/C=C/C=C(C)/C=C/C2=C(C)C[C@@H](O)CC2(C)C)C(C)(C)C[C@H](O)C1.O=O>>[H]C(=O)/C(C)=C/C=C/C(C)=C/C=C/C=C(C)/C=C/C=C(C)/C=C/C1=C(C)C[C@@H](O)CC1(C)C.CC1=C(C=O)C(C)(C)C[C@H](O)C1
Status: approved, chemically balanced.
Cross-references: MetaCyc RXN-15979; KEGG R10843
Comment: RHEA:43592 part of RHEA:26397

Literature: PMID:12509521, PMID:25097262
